Enriched immunological pathway and genes
DNA Methylation Biomarkers Predict Objective Responses to PD-1/PD-L1 Inhibition Blockade. Gang Xue, et al. Front Genet. 2019;10:724. PMC6707807, F1

Enriched immunological pathway and genes. The words in wine represent the Kyoto Encylopedia of Genes and Genomes (KEGG) pathway, and the purple circles represent objective response rate (ORR)-associated genes enriched in the KEGG pathway. The HLA class I antigens (HLA-B, HLA-C, HLA-E, HLA-G, and HLA-F) are related to all these pathways.

Text mining of the figure suggests these Homo sapiens genes: MRC2, TUBB3, TAP1, EHD3, HLA-F, HLA-C, FGFR2, HLA-G, HLA-B, WASL, HLA-E, AGAP1, NCR2, TNFSF10, ZAP70, SHC3, FYN
